Candidate Mus musculus genes, from OCR of the figure and alias matching: Il1a, Dh, Ogdh, oh, fm, H20

Caption: Oxidizable substrates are highlighted by yellow boxes. Chemicals added to produce more specific signals are highlighted by orange boxes. Additional modulators of electron and proton flux used as positive controls for each assay are highlighted by green boxes. Important redox centers within the electron transport chain complexes are shown 1) as white circles when uninhibited but not contributing predominantly to superoxide (O2•−)/H2O2 production, 2) as red circles when uninhibited and acting as the predominant source of O2•−/H2O2 production, and 3) as black circles when blocked by potent inhibitors and not contributing to O2•−/H2O2 production. (A) Site IQ with 5 mM succinate. Electrons from succinate reduce the mobile ubiquinone pool (Q-pool) before ultimately reducing O2 at complex IV (solid line with arrowheads). Electron transfer through complex III and complex IV drives the pumping of protons to the intermembrane space resulting in an electrochemical gradient of protons across the inner membrane (proton motive force, PMF, composed of a pH gradient, ΔpH, and a membrane potential, ΔΨm). The combination of a reduced Q-pool and high PMF drives the reverse transport of electrons from the Q-pool to NAD+ in the matrix via complex I (dashed line with arrowheads). Under this condition, most of the O2•−/H2O2 production is from site IQ although a minor portion comes from site IF/DH and site IIIQo []. Site IIF O2•−/H2O2 production is inhibited by high succinate and mGPDH is substrate-limited. The protonophore FCCP dissipates PMF causing an oxidation of all redox centers and acts as a positive control for this assay. An alternative assay utilizing subsaturating succinate was also used during compound retesting. In this condition, site IQ remains active but contributes proportionally less O2•−/H2O2 due to lower PMF and increased activity from site IIF. (B) Site IF/DH with 5 mM malate, 5 mM glutamate and 4 µM rotenone. Malate is oxidized to oxaloacetate by malate dehydrogenase (MDH) to generate NADH that is oxidized by site IF. Glutamate is added to convert oxaloacetate to 2-oxoglutarate and aspartate by aspartate aminotransferase (AAT) and facilitate the continual uptake and oxidation of malate. Rotenone prevents oxidation of redox centers upstream of site IQ. This increases the matrix NADH/NAD+ ratio to induce O2•− production from site IF while oxidizing redox centers downstream of complex I. The formation of 2-oxoglutarate in the presence of a high NADH/NAD+ ratio also induces significant O2•− /H2O2 production from 2-oxoglutarate dehydrogenase (OGDH). The addition of 20 mM aspartate disfavors the transamination of oxaloacetate to 2-oxoglutarate resulting in lower O2•−/H2O2 production from both site IF and OGDH and is used as a positive control for this assay. (C) Site IIF with 15 µM palmitoylcarnitine, 2 µM myxothiazol and 2.5 µM antimycin A. After reaction with coenzyme A, palmitoylcarnitine is metabolized by enzymes of the β-oxidation pathway to yield acetyl-CoA and NADH as well as reducing equivalents that enter the Q-pool via electron transferring flavoprotein (ETF) and ETF:ubiquinone oxidoreductase (ETFQOR). Oxidation of the Q-pool is prevented by myxothiazol and antimycin A, facilitating the backward entry of electrons into complex II and the production of O2•−/H2O2 from site IIF (dashed line with arrowheads). Site IIF predominates heavily in this condition, although low levels of production from site IF/DH are also observed due to the NADH generated during β-oxidation and TCA cycle activity. Malonate potently inhibits this production from site IIF and is used as a positive control in this assay. (D) Site IIIQo with 5 mM succinate, 4 µM rotenone and 2.5 µM antimycin A. In the presence of rotenone and antimycin A, the oxidation of succinate strongly reduces the Q-pool. Blockade of site IIIQi by antimycin A promotes O2•− production from site IIIQo to both sides of the inner membrane. The saturating levels of succinate prevent O2•−/H2O2 production from site IIF while rotenone and a lack of PMF prevent production from site IQ. Site IF/DH has a minor contribution due to a small increase in matrix NADH due to Krebs cycle activity. Myxothiazol potently inhibits site IIIQo and is used as a positive control in this assay. An alternative assay utilizing subsaturating succinate was also used during compound retesting. In this condition, partial reduction of the Q-pool results in maximal O2•−/H2O2 production from site IIIQo. However, unlike with saturating succinate, putative inhibitors may cause a lower signal simply through partial inhibition of succinate oxidation. (E) mGPDH with 25 mM glycerol phosphate, 4 µM rotenone, 2.5 µM antimycin A, 1 mM malonate and 2 µM myxothiazol. Oxidation of glycerol 3-phosphate causes an over-reduction of redox centers in mGPDH when the oxidation of the Qpool is prevented by myxothiazol and antimycin A. This results in O2•−/H2O2 production from mGPDH towards both sides of the inner membrane. O2•−/H2O2 production is prevented at site IQ, site IIF and site IIIQo by rotenone, malonate and myxothiazol, respectively. Site IF/DH is fully oxidized under this condition. There were no positive controls used for this assay; instead, signals were scaled to the signals with FCCP in the site IQ assay. (F) ΔΨm with 5 mM malate, 5 mM glutamate and 80 ng • mL−1 nigericin. Malate and glutamate are metabolized as described in the site IF/DH assay. However, in the absence of rotenone, electrons are transported to reduce O2 at complex IV with proton pumping by complexes I, III and IV generating a PMF. The ΔpH component of PMF is converted to ΔΨm by the addition of the K+/H+ exchanger nigericin. The uptake of the fluorescent cation TMRM into the mitochondrial matrix reports ΔΨm. The protonophore FCCP dissipates PMF and acts as a positive control for this assay. O2•−, superoxide; PMF, proton motive force across the mitochondrial inner membrane; Q-pool, mobile ubiquinone pool; MDH, malate dehydrogenase; OGDH, 2-oxoglutarate dehydrogenase; AAT, asparate aminotransferase; ETF, electron transferring flavoprotein; ETFQOR, ETF:ubiquinone oxidoreductase; GF/Q, FAD and ubiquinone-binding sites in mGPDH.
Paper: Inhibitors of ROS production by the ubiquinone-binding site of mitochondrial complex I identified by chemical screening. Adam L. Orr, et al. Free Radic Biol Med. ;65:1047-1059. PMC4321955, F1
Pathway figure: Inhibitors of ROS production by the ubiquinone-binding site of mitochondrial complex I
